Caption: Cancer cells express proton-sensing GPCRs such as GPR4, TDAG8, and OGR1 to regulate their tumorigenesis and invasion. TDAG8 and OGR1 sense extracellular protons, leading to activation of the cAMP signaling pathway. OGR1 is usually coupled with the PLC/Ca2+pathway through Gq/11 proteins and GPR4 and TDAG8 are coupled with the adenylyl cyclase/cAMP pathway through Gs proteins in the cells to PKA and ERK signaling pathway that play pivotal roles in cancer progression.
Paper: pH sensing and regulation in cancer. Mehdi Damaghi, et al. Front Physiol. 2013;4:370. PMC3865727, F3
Pathway figure: Cancer cells express proton-sensing GPCRs such as GPR4, TDAG8, and OGR1 to regulate their tumorigenesis and invasion
